A KEGG ortholog group

## Reactions catalysed
  Ecgonine methyl ester + Benzoyl-CoA <=> Cocaine + CoA (R08430)

## Pathways
  Tropane, piperidine and pyridine alkaloid biosynthesis (map00960)
  Metabolic pathways (map01100)
  Biosynthesis of secondary metabolites (map01110)

## Functional classification
  Enzymes > 2. Transferases > 2.3  Acyltransferases > 2.3.1  Transferring groups other than aminoacyl groups > 2.3.1.334  this ortholog

The ortholog described above: cocaine synthase
KEGG ortholog K28301
EC: 2.3.1.334

## References
  Schmidt GW et al. The last step in cocaine biosynthesis is catalyzed by a BAHD acyltransferase. Plant Physiol 167:89-101 (2015) PMID:25406120
